Heme A biosynthesis in Brucella abortus biovar 1 (strain 9-941)

Class: Porphyrin-containing compound metabolism

Sub-pathway: heme A from heme O
Step 1 of 1: Heme A synthase, gene ctaA (BruAb1_0801), UniProt Q57DW5, EC 1.17.99.9
  Fe(II)-heme o + 2 A + H2O => Fe(II)-heme a + 2 AH2 [RHEA:63388]
  Cofactors: heme b
  Location: Cell membrane; Multi-pass membrane protein
  Evidence for the pathway: by sequence model
